transcription regulation by methyltransferase of carm1

Organism: Homo sapiens
Source: BioCarta (as imported by the Pathway Interaction Database) carm1pathway

Outcomes:
- histone acetylation: positive regulators: CBP/p300/CREB
- histone acetylation: positive regulators: CBP/p300/ACTR/RXR/CARM1/RAR/retinoids
- histone methylation: positive regulators: CBP/p300/ACTR/RXR/CARM1/RAR/retinoids

Steps (the source gives no order; links and order are inferred where one step's product is used by another):

(1) Complex assembly
Reaction: Retinoids + RXR/RAR => RXR/RAR/Retinoid
Location: nucleus
Where:
  Retinoids = any of 9cisRA, tRA
  RXR/RAR = complex of RXR (RXRA), RAR (RARA)
  RXR/RAR/Retinoid = complex of RAR (RARA) {active}, RXR (RXRA) {active}, Retinoids
Leads to: step 7

(2)
Reaction: CREB (CREB1) => CREB (CREB1) {active}
Location: nucleus
Catalyst: PKA {active}
Where:
  PKA {active} = complex of PKA regulatory type II alpha (PRKAR2A), PKA regulatory type II beta (PRKAR2B), PKA catalytic gamma (PRKACG), PKA regulatory type I alpha (PRKAR1A), PKA catalytic beta (PRKACB), PKA regulatory type I beta (PRKAR1B)
Leads to: step 3

(3) Complex assembly
Reaction: CREB (CREB1) {active} + p300/CBP {form 1} => CBP/p300/CREB
Location: nucleus
Where:
  p300/CBP {form 1} = complex of histone acetyltransferase (CREBBP), p300 (EP300)
  CBP/p300/CREB = complex of p300 (EP300), CREB (CREB1) {active}, histone acetyltransferase (CREBBP) {active}
Leads to: step 4, step 5, histone acetylation

(4) Gene expression
Product: BCL-2 (BCL2)
Positive regulators: CBP/p300/CREB [nucleus]

(5) Gene expression
Product: sucrose 1f-fructosyltransferase
Positive regulators: CBP/p300/CREB [nucleus]

(6)
Reaction: p300/CBP {form 1} => p300/CBP {form 2}
Location: nucleus
Catalyst: CARM1
Where:
  p300/CBP {form 2} = complex of histone acetyltransferase (CREBBP) {active}, p300 (EP300) {active}
Leads to: step 7

(7) Complex assembly
Reaction: ACTR (NCOA3) + RXR/RAR/Retinoid + CARM1 + p300/CBP {form 2} => CBP/p300/ACTR/RXR/CARM1/RAR/retinoids
Location: nucleus
Where:
  CBP/p300/ACTR/RXR/CARM1/RAR/retinoids = complex of Retinoids, histone acetyltransferase (CREBBP) {active}, ACTR (NCOA3), RAR (RARA) {active}, p300 (EP300) {active}, RXR (RXRA), CARM1
Leads to: step 8, histone methylation, histone acetylation

(8) Gene expression
Product: Steroid receptor activated factors
Positive regulators: CBP/p300/ACTR/RXR/CARM1/RAR/retinoids [nucleus]

Members (14): BCL2, CARM1, CREB1, CREBBP, EP300, NCOA3, PRKACB, PRKACG, PRKAR1A, PRKAR1B, PRKAR2A, PRKAR2B, RARA, RXRA